taurine-ursodeoxycholate conjugate
Rattus norvegicus, Comparative Toxicogenomics Database, MeSH C030141

Interactions in context:
- taurine-ursodeoxycholate conjugate inhibits the reaction [E2F1 protein results in increased expression of BAX protein] (PMID 14514686)
- taurine-ursodeoxycholate conjugate inhibits the reaction [TGFB1 protein results in increased expression of BAX mRNA] (PMID 14514686)
- taurine-ursodeoxycholate conjugate inhibits the reaction [TGFB1 protein results in increased expression of BAX protein] (PMID 14514686)
- taurine-ursodeoxycholate conjugate inhibits the reaction [TP53 protein results in increased expression of BAX protein] (PMID 14514686)
- taurine-ursodeoxycholate conjugate inhibits the reaction [TGFB1 protein results in decreased expression of BCL2 mRNA] (PMID 14514686)
- taurine-ursodeoxycholate conjugate inhibits the reaction [TGFB1 protein results in decreased expression of BCL2 protein] (PMID 14514686)
- taurine-ursodeoxycholate conjugate inhibits the reaction [TGFB1 protein results in increased activity of CASP3 protein] (PMID 14514686)
- taurine-ursodeoxycholate conjugate inhibits the reaction [E2F1 protein results in increased expression of TP53 protein] (PMID 14514686)
- taurine-ursodeoxycholate conjugate inhibits the reaction [TGFB1 protein results in increased expression of E2F1 mRNA] (PMID 14514686)
- taurine-ursodeoxycholate conjugate inhibits the reaction [TGFB1 protein results in decreased expression of MDM2 protein] (PMID 14514686)
- taurine-ursodeoxycholate conjugate results in increased activity of and results in increased localization of NFE2L2 protein (PMID 18687751)
- taurine-ursodeoxycholate conjugate inhibits the reaction [TGFB1 protein results in increased expression of TP53 protein] (PMID 14514686)

Effects on cell and tissue processes:
- taurine-ursodeoxycholate conjugate inhibits the reaction [TGFB1 protein results in increased apoptotic DNA fragmentation], in Hepatocytes, Cells, Cultured (PMID 14514686)
